Kinetic measurements of one enzymatic reaction
Mus musculus: thiamine-triphosphatase (EC 3.6.1.28), Thtpa (Q8JZL3). Source: Structural determinants of specificity and catalytic mechanism in mammalian 25-kDa thiamine triphosphatase (PMID 23707715).
  forward direction; cofactor Mg2+; rate law Michaelis-Menten; recombinant; pH 8.3, 37 °C; concentration(Thiamine triphosphate) 0 to 5e-05 M, kcat 23 ± 3 s^-1, Vmax 0.0009833 ± 6.667e-05 mol s^-1 g^-1, concentration(Mg2+) 0.005 M, kcat/Km(Thiamine triphosphate) 3e+06 M^-1 s^-1, Km(Thiamine triphosphate) 8e-06 ± 2e-06 M
  forward direction; cofactor Mg2+; Km(Thiamine triphosphate) 1.3e-05 ± 3e-06 M, concentration(Thiamine triphosphate) 0 to 5e-05 M, concentration(Mg2+) 0.005 M, kcat/Km(Thiamine triphosphate) 1e+06 M^-1 s^-1, Vmax 0.0005833 ± 5e-05 mol s^-1 g^-1, kcat 14.1 ± 1.2 s^-1
  forward direction; cofactor Mg2+; concentration(Thiamine triphosphate) 0 to 3e-05 M, kcat 6 ± 1 s^-1, concentration(Mg2+) 0.005 M, Km(Thiamine triphosphate) 1.2e-05 ± 3e-06 M, Vmax 0.00025 ± 3.333e-05 mol s^-1 g^-1, kcat/Km(Thiamine triphosphate) 5e+05 M^-1 s^-1
  forward direction; cofactor Mg2+; kcat 6 ± 2 s^-1, kcat/Km(Thiamine triphosphate) 1.4e+05 M^-1 s^-1, concentration(Thiamine triphosphate) 0 to 5e-05 M, Vmax 0.0002667 ± 6.667e-05 mol s^-1 g^-1, concentration(Mg2+) 0.005 M, Km(Thiamine triphosphate) 4.2e-05 ± 1.7e-05 M
  forward direction; cofactor Mg2+; kcat 2.8 ± 0.1 s^-1, concentration(Thiamine triphosphate) 0 to 0.0005 M, concentration(Mg2+) 0.005 M, kcat/Km(Thiamine triphosphate) 1.4e+04 M^-1 s^-1, Vmax 0.000115 ± 3.333e-06 mol s^-1 g^-1, Km(Thiamine triphosphate) 0.0002 ± 1.2e-05 M
  forward direction; cofactor Mg2+; Vmax 0.0001833 ± 1.667e-05 mol s^-1 g^-1, kcat 4.4 ± 0.2 s^-1, kcat/Km(Thiamine triphosphate) 8000 M^-1 s^-1, concentration(Mg2+) 0.005 M, Km(Thiamine triphosphate) 0.00055 ± 9e-05 M, concentration(Thiamine triphosphate) 0 to 0.005 M
  forward direction; cofactor Mg2+; kcat 0.019 ± 0.002 s^-1, concentration(Mg2+) 0.005 M, concentration(Thiamine triphosphate) 0 to 5e-05 M, Vmax 8e-07 ± 8.333e-08 mol s^-1 g^-1, kcat/Km(Thiamine triphosphate) 2000 M^-1 s^-1, Km(Thiamine triphosphate) 9e-06 ± 2e-06 M
  forward direction; cofactor Mg2+; kcat 1.5 ± 0.2 s^-1, Vmax 6.167e-05 ± 8.333e-06 mol s^-1 g^-1, concentration(Thiamine triphosphate) 0 to 0.00025 M, concentration(Mg2+) 0.005 M, kcat/Km(Thiamine triphosphate) 2000 M^-1 s^-1, Km(Thiamine triphosphate) 0.00074 ± 0.00013 M
  forward direction; cofactor Mg2+; kcat 0.64 ± 0.02 s^-1, concentration(Thiamine triphosphate) 0 to 0.002 M, Vmax 2.667e-05 ± 1.667e-06 mol s^-1 g^-1, concentration(Mg2+) 0.005 M, Km(Thiamine triphosphate) 0.00062 ± 6e-05 M, kcat/Km(Thiamine triphosphate) 1000 M^-1 s^-1
  forward direction; cofactor Mg2+; kcat 2.6 ± 0.2 s^-1, Km(Thiamine triphosphate) 0.0028 ± 0.0005 M, Vmax 0.0001083 ± 1e-05 mol s^-1 g^-1, kcat/Km(Thiamine triphosphate) 1000 M^-1 s^-1, concentration(Mg2+) 0.005 M, concentration(Thiamine triphosphate) 0 to 0.004 M

Reaction: H2O + Thiamine triphosphate <-> Phosphate + Thiamine diphosphate (SABIO-RK)